Drug: Zoledronic acid hemipentahydrate (JAN)
KEGG drug D10515

Properties
  Formula: (C5H10N2O7P2)2. 5H2O
  Exact mass: 634.0455
  Mol weight: 634.26

Efficacy
  Antiresorptive, Farnesylpyrophosphate synthetase inhibitor

Targets
  FDPS

Pathways of the targets
  Terpenoid backbone biosynthesis (hsa00900)

Class
  Musculo-skeletal system agent
  DG03232  Osteoporosis agent
  DG01600  Bisphosphonate

Classification
  Anatomical Therapeutic Chemical (ATC) classification > M MUSCULO-SKELETAL SYSTEM > M05 DRUGS FOR TREATMENT OF BONE DISEASES > M05B DRUGS AFFECTING BONE STRUCTURE AND MINERALIZATION > M05BA Bisphosphonates > M05BA08 Zoledronic acid
  Drug groups > Musculo-skeletal system agent > DG03232  Osteoporosis agent > DG01600  Bisphosphonate > DG00787  Zoledronic acid
  Target-based classification of drugs > Enzymes > Transferases (EC2) > Alkyl/Aryl transferases > FDPS

Comment
  Bisphosphonate
  ATC code: M05BA08
  Chemical structure group: DG00787
  Product (DG00787): D01968<JP/US>

Cross-references
  PubChem: 172232608
